Curated model of A. baumannii ATCC 19606 (BioModels MODEL2406250008): Fatty acid biosynthesis (nonanoic acid; c9:0)
Organism: Acinetobacter baumannii ATCC 19606 = CIP 70.34 = JCM 6841
1 reaction and 8 genes.

1. synthesis of nonanoyl-[acyl-carrier protein] (R166), EC 1.1.1.100, 1.3.1.9, 2.3.1.41, 2.3.1.180, 4.2.1.-
   Propanoyl-[acyl-carrier protein] + 3 Malonyl-[acyl-carrier protein] + 6 NADPH → 6 NADP+ + Nonanoyl-[acyl-carrier protein] + 3 CO2 + 3 Acyl-carrier protein  (cytoplasm)
   Genes: PROKKA_03462 and PROKKA_00604 and (PROKKA_03267 or PROKKA_02588 or PROKKA_02772 or PROKKA_00377) and PROKKA_00091 and PROKKA_02657